Reaction: 6-beta-OH-gliclazide + NADP(+) + H2O = H(+) + gliclazide + O2 + NADPH
Mass and charge balanced.
Compounds:
- 6-beta-OH-gliclazide (MNXM118435; biggM:6bhglz), C15H21N3O4S, charge 0, SMILES CC1=CC=C(S(=O)(=O)NC(=O)NN2CC3CCC(O)C3C2)C=C1
- NADP(+) (MNXM5; chebi:58349), C21H25N7O17P3, charge -3, SMILES NC(=O)C1=CC=C[N+]([C@@H]2O[C@H](COP(=O)([O-])OP(=O)([O-])OC[C@H]3O[C@@H](N4C=NC5=C4N=CN=C5N)[C@H](OP(=O)([O-])[O-])[C@@H]3O)[C@@H](O)[C@H]2O)=C1
- H2O (WATER; mnx:WATER), H2O, charge 0, SMILES [H]O[H]
- H(+) (MNXM1; mnx:PROTON), H, charge 1, SMILES [H+]
- gliclazide (MNXM55072; chebi:31654), C15H21N3O3S, charge 0, SMILES CC1=CC=C(S(=O)(=O)NC(=O)NN2CC3CCCC3C2)C=C1
- O2 (MNXM735438; chebi:15379), O2, charge 0, SMILES O=O
- NADPH (MNXM738702; chebi:57783), C21H26N7O17P3, charge -4, SMILES NC(=O)C1=CN([C@@H]2O[C@H](COP(=O)([O-])OP(=O)([O-])OC[C@H]3O[C@@H](N4C=NC5=C4N=CN=C5N)[C@H](OP(=O)([O-])[O-])[C@@H]3O)[C@@H](O)[C@H]2O)C=CC1

The same reaction in each source database:
- BiGG: H2O H2O + Nicotinamide adenine dinucleotide phosphate + 6-beta-OH-gliclazide = H+ + Nicotinamide adenine dinucleotide phosphate - reduced + O2 O2 + Gliclazide
- VMH: O2 + h + Nicotinamide adenine dinucleotide phosphate - reduced + Gliclazide => Water + Nicotinamide adenine dinucleotide phosphate + 6-beta-OH-gliclazide

Names: Oxidation of gliclazide to 6-beta-OH-gliclazide in hepatocytes

Source identifiers: BiGG 6BHGLZhr, VMH 6BHGLZhr
MetaNetX MNXR154078
